Organism: Citrifermentans bemidjiense (strain ATCC BAA-1014 / DSM 16622 / JCM 12645 / Bem) (Geobacter bemidjiensis)

Sub-pathway: (S)-tetrahydrodipicolinate from L-aspartate
Step 3 of 4: 4-hydroxy-tetrahydrodipicolinate synthase, gene dapA (Gbem_4054), UniProt B5EGX4, EC 4.3.3.7
  L-aspartate 4-semialdehyde + pyruvate = (2S,4S)-4-hydroxy-2,3,4,5-tetrahydrodipicolinate + H2O + H(+) [RHEA:34171]
  Location: Cytoplasm
  Function: Catalyzes the condensation of (S)-aspartate-beta-semialdehyde [(S)-ASA] and pyruvate to 4-hydroxy-tetrahydrodipicolinate (HTPA).
  Evidence for the pathway: by sequence model
Step 4 of 4: 4-hydroxy-tetrahydrodipicolinate reductase, gene dapB (Gbem_4053), UniProt B5EGX3, EC 1.17.1.8
  (S)-2,3,4,5-tetrahydrodipicolinate + NAD(+) + H2O = (2S,4S)-4-hydroxy-2,3,4,5-tetrahydrodipicolinate + NADH + H(+) [RHEA:35323]
  (S)-2,3,4,5-tetrahydrodipicolinate + NADP(+) + H2O = (2S,4S)-4-hydroxy-2,3,4,5-tetrahydrodipicolinate + NADPH + H(+) [RHEA:35331]
  Location: Cytoplasm
  Evidence for the pathway: by sequence model

Sub-pathway: LL-2,6-diaminopimelate from (S)-tetrahydrodipicolinate (aminotransferase route)
Step 1 of 1: LL-diaminopimelate aminotransferase, gene dapL (Gbem_4052), UniProt B5EGX2, EC 2.6.1.83
  (2S,6S)-2,6-diaminopimelate + 2-oxoglutarate = (S)-2,3,4,5-tetrahydrodipicolinate + L-glutamate + H2O + H(+) [RHEA:23988]
  Cofactors: pyridoxal 5'-phosphate
  Function: Involved in the synthesis of meso-diaminopimelate (m-DAP or DL-DAP), required for both lysine and peptidoglycan biosynthesis. Catalyzes the direct conversion of tetrahydrodipicolinate to LL-diaminopimelate.
  Evidence for the pathway: by sequence model

Pathway: L-lysine biosynthesis via DAP pathway (amino-acid biosynthesis) in Citrifermentans bemidjiense (strain ATCC BAA-1014 / DSM 16622 / JCM 12645 / Bem) (Geobacter bemidjiensis).
